Regulator: ADTRP (androgen dependent TFPI regulating protein)
Species: Homo sapiens
Database: CollecTRI2
Regulator class: other regulator or complex
Content: signed links from curated resources and from text mining of abstracts (ExTRI2); counts in brackets are statements of an increase or a decrease

Activated targets (2):
- TFPI (tissue factor pathway inhibitor): GOA; PMID 21868574
- MIA3 (MIA SH3 domain ER export factor 3): GOA; PMID 28341552
